Automatic matches of the figure's words to Homo sapiens gene names (unchecked): CYLD, TAX1BP1, OPTN, MCL1, TRAF6, USP20, IL17RB, RNF4, RELB, PDLIM2

Caption: A model depicting Tax-induced shuttling, localization and activation of canonical and noncanonical NF-κB signaling pathways.
Paper: Regulation of HTLV-1 Tax Stability, Cellular Trafficking and NF-κB Activation by the Ubiquitin-Proteasome Pathway. Alfonso Lavorgna, et al. Viruses. 2014 Oct;6(10):3925-3943. PMC4213571, F2
Pathway figure: Model depicting Tax-induced shuttling, localization and activation of canonical and noncanonical NFKB signaling pathways
